Relations of Homo sapiens MPHOSPH8 in Comparative Toxicogenomics Database, through Pathway Commons
Gene-to-gene relations here were derived automatically, often by joining two papers through a shared chemical. They need not mean that one gene acts on the other.

MPHOSPH8 has its expression controlled by NOG [PMID 27188386].
MPHOSPH8 is affected by 17beta-estradiol [PMID 19167446]; 2,2',4,4'-Tetrabromodiphenyl ether [PMID 19095052]; 2,3,7,8-tetrachlorodibenzodioxine [PMID 22574217]; Delta(9)-tetrahydrocannabinol [PMID 16597638, 30283037]; FR900359 [PMID 37730182]; Resveratrol [PMID 23557933]; amphotericin B [PMID 28534445]; benzo[a]pyrene [PMID 22316170]; benzo[a]pyrene diol epoxide I [PMID 19150397]; bisphenol A [PMID 25047013, 26063408, 34947998]; caffeine [PMID 35688186]; coumarin [PMID 35688186]; diuron [PMID 21551480, 35967413]; dorsomorphin [PMID 27188386]; fluvastatin [PMID 16996129]; ivermectin [PMID 32959892]; methyl methanesulfonate [PMID 23649840, 26011545]; methylmercury chloride [PMID 28001369]; p-chloromercuribenzoic acid [PMID 27188386]; paracetamol [PMID 21420995]; polychlorobiphenyl [PMID 21334430]; tert-butyl hydroperoxide [PMID 15336504]; valproic acid [PMID 23179753, 25979313]; zoledronic acid [PMID 16996129].